Reaction: benzoyl-CoA + Ferrocenium hexafluorophosphate = Ferricenium hexafluorophosphate + cyclohexa-1,5-diene-1-carbonyl-CoA
Not balanced or not checked.
Compounds:
- benzoyl-CoA (MNXM1363941; chebi:57369), C28H36N7O17P3S, charge -4, SMILES CC(C)(COP(=O)([O-])OP(=O)([O-])OC[C@H]1O[C@@H](N2C=NC3=C2N=CN=C3N)[C@H](O)[C@@H]1OP(=O)([O-])[O-])[C@@H](O)C(=O)NCCC(=O)NCCSC(=O)C1=CC=CC=C1
- Ferrocenium hexafluorophosphate (MNXM162428; sabiorkM:20754)
- Ferricenium hexafluorophosphate (MNXM162427; sabiorkM:20753), C10H10Fe, charge 1, SMILES C1=C[CH-]C=C1.C1=C[CH-]C=C1.[Fe+3]
- cyclohexa-1,5-diene-1-carbonyl-CoA (MNXM1657; chebi:57374), C28H38N7O17P3S, charge -4, SMILES CC(C)(COP(=O)([O-])OP(=O)([O-])OC[C@H]1O[C@@H](N2C=NC3=C2N=CN=C3N)[C@H](O)[C@@H]1OP(=O)([O-])[O-])[C@@H](O)C(=O)NCCC(=O)NCCSC(=O)C1=CCCC=C1

The same reaction in each source database:
- SABIO-RK: S-1,5-Cyclohexadiene-1-carboxylate coenzymeA + Ferricenium hexafluorophosphate = Benzoyl-CoA + Ferrocenium hexafluorophosphate

Names: cyclohex-1-ene-1-carbonyl-CoA dehydrogenase
EC numbers: 1.3.8.10 (cyclohex-1-ene-1-carbonyl-CoA dehydrogenase)
Source identifiers: SABIO-RK 15718
MetaNetX MNXR195107
